alpha-D,D-Hep-(1->3)-alpha-D-Glu-(1->3)-[alpha-D-Glu-(1->6)]3-alpha-D,D-Hep-(1->3)-beta-L-Fuc-(1->3)-alpha-D-GlcNAc-diphospho-ditrans,octacis-undecaprenol (cpd47206) in ModelSEED biochemistry

formula C107H177NO48P2, charge -2, mass 2307.5; SMILES CC(=O)N[C@H]1[C@@H](OP(=O)([O-])OP(=O)([O-])OC/C=C(/C)CC/C=C(/C)CC/C=C(/C)CC/C=C(/C)CC/C=C(/C)CC/C=C(/C)CC/C=C(/C)CC/C=C(/C)CC/C=C(\C)CC/C=C(\C)CCC=C(C)C)O[C@H](CO)[C@@H](O)[C@@H]1O[C@H]1O[C@@H](C)[C@@H](O)[C@@H](O[C@H]2O[C@H]([C@@H](CO)O[C@H]3O[C@H](CO[C@H]4O[C@H](CO[C@H]5O[C@H](CO)[C@@H](O)[C@H](O[C@H]6O[C@H](CO)[C@@H](O)[C@H](O[C@H]7O[C@H]([C@H](O)CO)[C@@H](O)[C@H](O)[C@@H]7O)[C@H]6O)[C@H]5O)[C@@H](O)[C@H](O)[C@H]4O)[C@@H](O)[C@H](O)[C@H]3O)[C@@H](O)[C@H](O)[C@@H]2O)[C@@H]1O; InChIKey QELVMWBXKRCQQT-FLNSXZEKSA-L

MetaCyc CPD2DNV-29

Formed in:
- ADP-D-glycero-D-manno-heptose + alpha-D-Glu-(1->3)-[alpha-D-Glu-(1->6)]3-alpha-D,D-Hep-(1->3)-beta-L-Fuc-(1->3)-alpha-D-GlcNAc-diphospho-ditrans,octacis-undecaprenol <=> ADP + H+ + alpha-D,D-Hep-(1->3)-alpha-D-Glu-(1->3)-[alpha-D-Glu-(1->6)]3-alpha-D,D-Hep-(1->3)-beta-L-Fuc-(1->3)-alpha-D-GlcNAc-diphospho-ditrans,octacis-undecaprenol (rxn57897)
Consumed in:
- ADP-D-glycero-D-manno-heptose + alpha-D,D-Hep-(1->3)-alpha-D-Glu-(1->3)-[alpha-D-Glu-(1->6)]3-alpha-D,D-Hep-(1->3)-beta-L-Fuc-(1->3)-alpha-D-GlcNAc-diphospho-ditrans,octacis-undecaprenol <=> ADP + H+ + [alpha-D,D-Hep-(1->3)]2-alpha-D-Glu-(1->3)-[alpha-D-Glu-(1->6)]3-alpha-D,D-Hep-(1->3)-beta-L-Fuc-(1->3)-alpha-D-GlcNAc-diphospho-ditrans,octacis-undecaprenol (rxn59532)